B3GNT5, UDP-GlcNAc:betaGal beta-1,3-N-acetylglucosaminyltransferase 5 (Homo sapiens)

Lipid-related gene in the LIPID MAPS Proteome Database (LMP000869). Gene ID 84002. UniProt Q9BYG0.

Synonyms: B3GN-T5; beta3Gn-T5
Alternate names: lactosylceramide 1,3-N-acetyl-beta-D-glucosaminyltransferase; BGnT-5; lc3 synthase; beta-1,3-Gn-T5; lc(3)Cer synthase; lactotriaosylceramide synthase; beta-1,3-N-acetylglucosaminyltransferase 5; beta-1,3-N-acetylglucosaminyltransferase bGnT-5; beta 1,3 N-acetyglucosaminyltransferase Lc3 synthase; UDP-GlcNAc:beta-Gal beta-1,3-N-acetylglucosaminyltransferase 5
Map Location: 3q28
EC Number: 2.4.1.206
Summary: This gene encodes a member of the beta-1,3-N-acetylglucosaminyltransferase family. This enzyme is a type II membrane protein. It exhibits strong activity to transfer GlcNAc to glycolipid substrates and is identified as the most likely candidate for lactotriaosylceramide synthase. This enzyme is essential for the expression of Lewis X epitopes on glycolipids. [provided by RefSeq, Jul 2008]
Catalytic Activity: UDP-N-acetyl-D-glucosamine + beta-D- galactosyl-(1->4)-beta-D-glucosyl-(1<->1)-ceramide = UDP + N- acetyl-beta-D-glucosaminyl-(1->3)-beta-D-galactosyl-(1->4)-beta-D- glucosyl-(1<->1)-ceramide.
Function: Beta-1,3-N-acetylglucosaminyltransferase that plays a key role in the synthesis of lacto- or neolacto-series carbohydrate chains on glycolipids, notably by participating in biosynthesis of HNK-1 and Lewis X carbohydrate structures. Has strong activity toward lactosylceramide (LacCer) and neolactotetraosylceramide (nLc(4)Cer; paragloboside), resulting in the synthesis of Lc(3)Cer and neolactopentaosylceramide (nLc(5)Cer), respectively. Probably plays a central role in regulating neolacto-series glycolipid synthesis during embryonic development.
Induction: Up-regulated by stimulation with retinoic acid and down-regulated with 12-O-tetradecanoylphorbol-13-acetate (TPA).
Pathway: Protein modification; protein glycosylation.
Similarity: Belongs to the glycosyltransferase 31 family.
Subcellular Location: Golgi apparatus membrane ; Single-pass type II membrane protein .
Tissue Specificity: Widely expressed. Highly expressed in lung, colon, placenta, testis, pituitary gland and cerebellum. Weakly expressed in brain, liver, spleen, lymph node and thymus.
Reactome pathways: O-linked glycosylation; O-linked glycosylation of mucins
GO function: beta-galactosyl-N-acetylglucosaminylgalactosylglucosyl-ceramide beta-1,3-acetylglucosaminyltransferase activity (IDA); galactosyltransferase activity (IEA); lactosylceramide 1,3-N-acetyl-beta-D-glucosaminyltransferase activity (IEA); lipopolysaccharide N-acetylglucosaminyltransferase activity (IEA)
GO process: O-glycan processing (TAS); cellular protein metabolic process (TAS); central nervous system development (IDA); glycolipid biosynthetic process (TAS); post-translational protein modification (TAS); protein glycosylation (TAS)
GO component: Golgi membrane (TAS); integral component of membrane (IEA); intracellular (IDA)
Domains: Glycosyl transferase, family 31